Regulon: CPAR2_603440 regulon
Organism: Candida parapsilosis CDC317
Source: YEASTRACT+ (part 2 of 2)
Targets: 3673 genes: 0 with DNA binding evidence, 3673 with expression evidence, 0 with both
Sign: positive means that the factor raises the gene's expression
Systematic name: CPAR2_603440

RNA-seq analysis - WT vs TF Deletion (indirect evidence; PMID 25233198). Strain CLIB214. Condition: Grown in SD medium with 50 mM glucose at 37 ºC to and A600 of 1. Transcription factor gene deletion. Genes positively regulated (1842):
ADH, ADH1, ALD5, ALS3, APE3, ARO3, ASN1, ATC1, ATF1, BAT22, BCR1, BUL1, CDR1, CHA1, CIT1, CNH1, PGA4, CPAR2_100120, CPAR2_100150, CPAR2_100280, CPAR2_100290, CPAR2_100330, CPAR2_100360, CPAR2_100370, CPAR2_100420,
HBT3, CPAR2_100490, CPAR2_100500, CPAR2_100510, CPAR2_100520, CPAR2_100560, CPAR2_100620, CPAR2_100730, CPAR2_100810, CPAR2_100820, CPAR2_100850, CPAR2_100910, CPAR2_101000, CPAR2_101040, CPAR2_101050, CPAR2_101060, CPAR2_101170, CPAR2_101190, CPAR2_101230, CPAR2_101250, CPAR2_101280, CPAR2_101300, CPAR2_101310, CPAR2_101320, CPAR2_101360,
CPAR2_101370, CPAR2_101400, CPAR2_101430, CPAR2_101450, CPAR2_101460, CPAR2_101490, CPAR2_101510, CPAR2_101520, CPAR2_101530, CPAR2_101610, CPAR2_101660, CPAR2_101690, CPAR2_101700, CPAR2_101710, CPAR2_101730, CPAR2_101790, CPAR2_101800, CPAR2_101810, CPAR2_101820, CPAR2_101830, CPAR2_101860, CPAR2_101890, CPAR2_101910, CPAR2_101940, CPAR2_102060,
CPAR2_102080, CPAR2_102140, CPAR2_102150, CPAR2_102200, CPAR2_102210, CPAR2_102240, CPAR2_102250, CPAR2_102270, CPAR2_102390, CPAR2_102480, CPAR2_102530, CPAR2_102550, CPAR2_102560, CPAR2_102570, CPAR2_102680, CPAR2_102720, CPAR2_102730, CPAR2_102760, CPAR2_102850, CPAR2_102900, CPAR2_102920, CPAR2_102950, CPAR2_102960, CPAR2_102980, CPAR2_103070,
CPAR2_103090, CPAR2_103140, CPAR2_103170, CPAR2_103240, CPAR2_103260, CPAR2_103270, CPAR2_103310, CPAR2_103340, CPAR2_103350, CPAR2_103360, CPAR2_103380, CPAR2_103450, CPAR2_103520, CPAR2_103540, CPAR2_103550, CPAR2_103600, CPAR2_103620, CPAR2_103640, CPAR2_103660, CPAR2_103670, CPAR2_103690, CPAR2_103700, CPAR2_103930, CPAR2_103960, CPAR2_104000,
CPAR2_104080, CPAR2_104190, CPAR2_104210, CPAR2_104220, CPAR2_104240, CPAR2_104250, CPAR2_104260, CPAR2_104280, CPAR2_104290, CPAR2_104330, CPAR2_104390, CPAR2_104430, CPAR2_104450, CPAR2_104460, CPAR2_104480, CPAR2_104490, CPAR2_104530, CPAR2_104590, CPAR2_104620, CPAR2_104730, CPAR2_104740, CPAR2_104860, CPAR2_104870, CPAR2_104880, CPAR2_104910,
CPAR2_104950, CPAR2_104990, CPAR2_105010, CPAR2_105060, CPAR2_105070, CPAR2_105100, CPAR2_105140, CPAR2_105150, CPAR2_105180, CPAR2_105190, CPAR2_105200, CPAR2_105230, CPAR2_105240, CPAR2_105300, CPAR2_105360, CPAR2_105380, CPAR2_105390, CPAR2_105400, CPAR2_105450, CPAR2_105480, CPAR2_105490, CPAR2_105520, CPAR2_105530, CPAR2_105560, CPAR2_105620,
CPAR2_105680, CPAR2_105690, CPAR2_105710, CPAR2_105740, CPAR2_105760, CPAR2_105890, CPAR2_106010, CPAR2_106015, CPAR2_106080, CPAR2_106180, CPAR2_106210, CPAR2_106340, CPAR2_106390, CPAR2_106430, CPAR2_106490, CPAR2_106500, CPAR2_106520, CPAR2_106530, CPAR2_106550, CPAR2_106560, CPAR2_106570, CPAR2_106640, CPAR2_106670, CPAR2_106680, CPAR2_106690,
CPAR2_106700, CPAR2_106710, CPAR2_106720, CPAR2_106760, CPAR2_106850, CPAR2_106870, CPAR2_106880, CPAR2_106930, CPAR2_106970, CPAR2_106980, CPAR2_106990, CPAR2_107000, CPAR2_107010, CPAR2_107020, CPAR2_107050, CPAR2_107070, CPAR2_107120, CPAR2_107130, CPAR2_107210, CPAR2_107230, CPAR2_107270, CPAR2_107280, CPAR2_107320, CPAR2_107330, CPAR2_107380,
CPAR2_107390, CPAR2_107410, CPAR2_107420, CPAR2_107450, CPAR2_107460, CPAR2_107500, CPAR2_107510, CPAR2_107560, CPAR2_107610, CPAR2_107620, CPAR2_107690, CPAR2_107750, CPAR2_107790, CPAR2_107810, CPAR2_107910, CPAR2_108030, CPAR2_108050, CPAR2_108060, CPAR2_108070, CPAR2_108090, CPAR2_108200, CPAR2_108230, CPAR2_108260, CPAR2_108270, CPAR2_108300,
CPAR2_108330, CPAR2_108340, CPAR2_108360, CPAR2_108370, CPAR2_108380, CPAR2_108520, CPAR2_108530, CPAR2_108540, CPAR2_108570, CPAR2_108600, CPAR2_108660, CPAR2_108690, CPAR2_108710, CPAR2_108790, CPAR2_108810, CPAR2_108840, CPAR2_108860, CPAR2_108880, CPAR2_108910, CPAR2_108930, CPAR2_108970, CPAR2_108980, CPAR2_109080, CPAR2_109180, CPAR2_109200,
CPAR2_109270, CPAR2_109280, CPAR2_109290, CPAR2_109380, CPAR2_109390, CPAR2_109400, CPAR2_109450, CPAR2_109470, CPAR2_109510, CPAR2_109540, CPAR2_109560, CPAR2_109570, CPAR2_109580, CPAR2_109590, CPAR2_109600, CPAR2_109610, CPAR2_109630, CPAR2_109640, CPAR2_109650, CPAR2_109690, CPAR2_109750, CPAR2_109760, CPAR2_109790, CPAR2_109810, CPAR2_109850,
CPAR2_109900, CPAR2_109910, CPAR2_109920, CPAR2_109930, CPAR2_109950, CPAR2_109990, CPAR2_110040, CPAR2_110050, CPAR2_110060, CPAR2_110150, CPAR2_110210, CPAR2_110240, CPAR2_110260, CPAR2_110320, CPAR2_110350, CPAR2_110360, CPAR2_110370, CPAR2_110380, CPAR2_110400, CPAR2_110440, CPAR2_110450, CPAR2_110480, CPAR2_200030, CPAR2_200180, CPAR2_200190,
CPAR2_200220, CPAR2_200250, CPAR2_200380, CPAR2_200430, CPAR2_200460, CPAR2_200480, CPAR2_200550, CPAR2_200570, CPAR2_200620, CPAR2_200660, CPAR2_200680, CPAR2_200700, CPAR2_200710, CPAR2_200720, CPAR2_200760, CPAR2_200820, CPAR2_200830, CPAR2_200840, CPAR2_200880, CPAR2_200890, CPAR2_200910, CPAR2_200920, CPAR2_200980, CPAR2_200990, CPAR2_201040,
CPAR2_201140, CPAR2_201160, CPAR2_201170, CPAR2_201220, CPAR2_201240, CPAR2_201260, CPAR2_201280, CPAR2_201290, CPAR2_201310, CPAR2_201320, CPAR2_201380, CPAR2_201390, CPAR2_201420, CPAR2_201440, CPAR2_201450, CPAR2_201500, CPAR2_201520, CPAR2_201530, CPAR2_201540, CPAR2_201560, CPAR2_201600, CPAR2_201660, CPAR2_201690, CPAR2_201700, CPAR2_201710,
CPAR2_201750, CPAR2_201810, CPAR2_201830, CPAR2_201850, CPAR2_201920, CPAR2_202050, CPAR2_202070, CPAR2_202100, CPAR2_202120, CPAR2_202130, CPAR2_202170, CPAR2_202180, CPAR2_202230, CPAR2_202280, CPAR2_202300, CPAR2_202310, CPAR2_202320, CPAR2_202380, CPAR2_202390, CPAR2_202400, CPAR2_202410, CPAR2_202450, CPAR2_202490, CPAR2_202560, CPAR2_202570,
CPAR2_202640, CPAR2_202650, CPAR2_202700, CPAR2_202710, CPAR2_202750, CPAR2_202860, CPAR2_202930, CPAR2_202940, CPAR2_202960, CPAR2_202980, CPAR2_203050, CPAR2_203130, CPAR2_203140, CPAR2_203150, CPAR2_203160, CPAR2_203210, CPAR2_203250, CPAR2_203270, CPAR2_203290, CPAR2_203340, CPAR2_203350, CPAR2_203380, CPAR2_203390, CPAR2_203400, CPAR2_203430,
CPAR2_203440, CPAR2_203450, CPAR2_203480, CPAR2_203510, CPAR2_203540, CPAR2_203550, CPAR2_203560, CPAR2_203580, CPAR2_203610, CPAR2_203630, CPAR2_203640, CPAR2_203650, CPAR2_203720, CPAR2_203780, CPAR2_203810, CPAR2_203900, CPAR2_203910, CPAR2_203960, CPAR2_203970, CPAR2_203980, CPAR2_204070, CPAR2_204100, CPAR2_204110, CPAR2_204130.1, CPAR2_204150,
CPAR2_204160, CPAR2_204170, CPAR2_204180, CPAR2_204210, CPAR2_204220, CPAR2_204270, CPAR2_204310, CPAR2_204320, CPAR2_204350, CPAR2_204420, CPAR2_204430, CPAR2_204450, CPAR2_204500, CPAR2_204530, CPAR2_204540, CPAR2_204550, CPAR2_204570, CPAR2_204590, CPAR2_204630, CPAR2_204650, CPAR2_204680, CPAR2_204690, CPAR2_204780, CPAR2_204820, CPAR2_204830,
CPAR2_204980, CPAR2_205060, CPAR2_205110, CPAR2_205120, CPAR2_205180, CPAR2_205190, CPAR2_205230, CPAR2_205240, CPAR2_205280, CPAR2_205310, CPAR2_205330, CPAR2_205350, CPAR2_205370, CPAR2_205410, CPAR2_205480, CPAR2_205500, CPAR2_205530, CPAR2_205650, CPAR2_205660, CPAR2_205670, CPAR2_205680, CPAR2_205690, CPAR2_205740, CPAR2_205770, CPAR2_205780,
CPAR2_205800, CPAR2_205810, CPAR2_205820, CPAR2_205850, CPAR2_205890, CPAR2_205910, CPAR2_205930, CPAR2_205960, CPAR2_206060, CPAR2_206080, CPAR2_206130, CPAR2_206190, CPAR2_206200, CPAR2_206220, CPAR2_206250, CPAR2_206270, CPAR2_206300, CPAR2_206340, CPAR2_206380, CPAR2_206390, CPAR2_206430, CPAR2_206450, CPAR2_206460, CPAR2_206510, CPAR2_206520,
CPAR2_206580, CPAR2_206590, CPAR2_206620, CPAR2_206660, CPAR2_206710, CPAR2_206720, CPAR2_206730, CPAR2_206740, CPAR2_206800, CPAR2_206810, CPAR2_206820, CPAR2_206840, CPAR2_206850, CPAR2_206860, CPAR2_206870, CPAR2_206880, CPAR2_206910, CPAR2_206970, CPAR2_206990, CPAR2_207010, CPAR2_207020, CPAR2_207030, CPAR2_207050, CPAR2_207060, CPAR2_207090,
CPAR2_207120, CPAR2_207130, CPAR2_207150, CPAR2_207250, CPAR2_207270, CPAR2_207330, CPAR2_207360, CPAR2_207430, CPAR2_207490, CPAR2_207510, CPAR2_207540, CPAR2_207570, CPAR2_207590, CPAR2_207600, CPAR2_207640, CPAR2_207670, CPAR2_207700, CPAR2_207750, CPAR2_207780, CPAR2_207820, CPAR2_207830, CPAR2_207840, CPAR2_207850, CPAR2_207890, CPAR2_207960,
CPAR2_208020, CPAR2_208040, CPAR2_208050, CPAR2_208070, CPAR2_208080, CPAR2_208120, CPAR2_208140, CPAR2_208150, CPAR2_208160, CPAR2_208190, CPAR2_208210, CPAR2_208280, CPAR2_208390, CPAR2_208490, CPAR2_208500, CPAR2_208510, CPAR2_208540, CPAR2_208560, CPAR2_208580, CPAR2_208650, CPAR2_208690, CPAR2_208750, CPAR2_208830, CPAR2_208860, CPAR2_208870,
CPAR2_208890, CPAR2_208900, CPAR2_208910, CPAR2_208920, CPAR2_208950, CPAR2_208960, CPAR2_208990, CPAR2_209000, CPAR2_209060, CPAR2_209070, CPAR2_209100, CPAR2_209150, CPAR2_209220, CPAR2_209330, CPAR2_209400, CPAR2_209440, CPAR2_209460, CPAR2_209500, CPAR2_209660, CPAR2_209680, CPAR2_209690, CPAR2_209750, CPAR2_209780, CPAR2_209800, CPAR2_209810,
CPAR2_209850, CPAR2_209890, CPAR2_209900, CPAR2_209950, CPAR2_209960, CPAR2_209970, CPAR2_210150, CPAR2_210160, CPAR2_210170, CPAR2_210200, CPAR2_210260, CPAR2_210270, CPAR2_210280, CPAR2_210300, CPAR2_210390, CPAR2_210400, CPAR2_210410, CPAR2_210420, CPAR2_210480, CPAR2_210520, CPAR2_210550, CPAR2_210560, CPAR2_210570, CPAR2_210580, CPAR2_210590,
CPAR2_210600, CPAR2_210620, CPAR2_210650, CPAR2_210680, CPAR2_210690, CPAR2_210700, CPAR2_210720, CPAR2_210750, CPAR2_210850, CPAR2_210880, CPAR2_210890, CPAR2_210920, CPAR2_210960, CPAR2_210970, CPAR2_210990, CPAR2_211040, CPAR2_211050, CPAR2_211060, CPAR2_211090, CPAR2_211110, CPAR2_211120, CPAR2_211130, CPAR2_211150, CPAR2_211160, CPAR2_211180,
CPAR2_211190, CPAR2_211200, CPAR2_211240, CPAR2_211250, CPAR2_211270, CPAR2_211340, CPAR2_211400, CPAR2_211420, CPAR2_211430, CPAR2_211500, CPAR2_211530, CPAR2_211650, CPAR2_211660, CPAR2_211680, CPAR2_211710, CPAR2_211750, CPAR2_211790, CPAR2_211820, CPAR2_211830, CPAR2_211840, CPAR2_211860, CPAR2_211920, CPAR2_211990, CPAR2_212000, CPAR2_212040,
CPAR2_212090, CPAR2_212130, CPAR2_212190, CPAR2_212250, CPAR2_212260, CPAR2_212270, CPAR2_212300, CPAR2_212310, CPAR2_212340, CPAR2_212460, CPAR2_212490, CPAR2_212530, CPAR2_212570, CPAR2_212590, CPAR2_212620, CPAR2_212640, CPAR2_212670, CPAR2_212690, CPAR2_212740, CPAR2_212750, CPAR2_212800, CPAR2_212850, CPAR2_212890, CPAR2_212940, CPAR2_212950,
CPAR2_213020, CPAR2_213060, CPAR2_213090, CPAR2_213110, CPAR2_213200, CPAR2_213280, CPAR2_213310, CPAR2_213320, CPAR2_213380, CPAR2_213440, CPAR2_213450, CPAR2_213460, CPAR2_213490, CPAR2_213520, CPAR2_213530, CPAR2_213570, CPAR2_213630, NDT80, CPAR2_213680, CPAR2_213730, CPAR2_213780, CPAR2_213800, CPAR2_213810, CPAR2_213820, CPAR2_213900,
CPAR2_213920, CPAR2_213930, CPAR2_213950, CPAR2_214040, CPAR2_214070, CPAR2_300110, CPAR2_300130, CPAR2_300180, CPAR2_300190, CPAR2_300200, CPAR2_300210, CPAR2_300300, CPAR2_300320, CPAR2_300350, CPAR2_300380, CPAR2_300390, CPAR2_300410, CPAR2_300420, CPAR2_300520, CPAR2_300540, CPAR2_300560, CPAR2_300660, CPAR2_300690, CPAR2_300700, CPAR2_300710,
CPAR2_300730, CPAR2_300740, CPAR2_300790, CPAR2_300820, CPAR2_300840, CPAR2_300850, CPAR2_300860, CPAR2_300890, CPAR2_300900, CPAR2_300930, CPAR2_300950, CPAR2_301020, CPAR2_301030, CPAR2_301050, CPAR2_301060, CPAR2_301160, CPAR2_301290, CPAR2_301310, CPAR2_301320, CPAR2_301350, CPAR2_301380, CPAR2_301390, CPAR2_301450, CPAR2_301470, CPAR2_301480,
CPAR2_301490, CPAR2_301530, CPAR2_301550, CPAR2_301620, CPAR2_301630, CPAR2_301640, CPAR2_301650, CPAR2_301670, CPAR2_301680, CPAR2_301690, CPAR2_301730, CPAR2_301750, CPAR2_301780, CPAR2_301820, CPAR2_301860, CPAR2_301880, CPAR2_301910, CPAR2_301920, CPAR2_301930, CPAR2_302000, CPAR2_302050, CPAR2_302060, CPAR2_302080, CPAR2_302100, CPAR2_302120,
PHR1, CPAR2_302210, CPAR2_302230, CPAR2_302360, CPAR2_302370, CPAR2_302430, CPAR2_302480, CPAR2_302490, CPAR2_302510, CPAR2_302540, CPAR2_302560, CPAR2_302580, CPAR2_302590, CPAR2_302600, CPAR2_302610, CPAR2_302660, CPAR2_302670, CPAR2_302690, CPAR2_302700, CPAR2_302730, CPAR2_302740, CPAR2_302760, CPAR2_302810, CPAR2_302820, CPAR2_302830,
CPAR2_302850, CPAR2_302860, CPAR2_302890, CPAR2_302900, CPAR2_302910, CPAR2_302920, CPAR2_303010, CPAR2_303170, CPAR2_303190, CPAR2_303210, CPAR2_303330, CPAR2_303370, CPAR2_303410, CPAR2_303420, CPAR2_303430, CPAR2_303440, CPAR2_303470, CPAR2_303570, CPAR2_303590, CPAR2_303710, CPAR2_303750, CPAR2_303760, CPAR2_303820, CPAR2_303830, CPAR2_303860,
CPAR2_303880, CPAR2_303900, CPAR2_303980, CPAR2_303990, CPAR2_304010, CPAR2_304020, CPAR2_304050, CPAR2_304060, CPAR2_304110, CPAR2_304180, CPAR2_304200, CPAR2_304210, CPAR2_304240, CPAR2_304250, CPAR2_304260, CPAR2_304300, CPAR2_304340, CPAR2_400010, CPAR2_400030, CPAR2_400050, CPAR2_400100, CPAR2_400150, CPAR2_400160, CPAR2_400170, CPAR2_400180,
CPAR2_400190, CPAR2_400210, CPAR2_400230, CPAR2_400240, CPAR2_400280, CPAR2_400330, CPAR2_400340, CPAR2_400350, CPAR2_400380, CPAR2_400390, CPAR2_400400, CPAR2_400500, CPAR2_400630, CPAR2_400650, CPAR2_400660, CPAR2_400700, CPAR2_400750, CPAR2_400760, CPAR2_400770, CPAR2_400790, CPAR2_400870, CPAR2_400950, CPAR2_400970, CPAR2_401050, CPAR2_401070,
CPAR2_401080, CPAR2_401090, CPAR2_401110, CPAR2_401160, CPAR2_401180, CPAR2_401260, CPAR2_401280, CPAR2_401360, CPAR2_401450, CPAR2_401460, CPAR2_401490, CPAR2_401500, CPAR2_401520, CPAR2_401550, CPAR2_401660, CPAR2_401790, CPAR2_401800, CPAR2_401820, CPAR2_401830, CPAR2_401880, CPAR2_401885, CPAR2_401890, CPAR2_401930, CPAR2_401980, CPAR2_401990,
CPAR2_402040, CPAR2_402050, CPAR2_402080, CPAR2_402090, CPAR2_402180, CPAR2_402200, CPAR2_402230, CPAR2_402250, CPAR2_402260, CPAR2_402270, CPAR2_402300, CPAR2_402330, CPAR2_402410, CPAR2_402420, CPAR2_402480, CPAR2_402510, CPAR2_402640, CPAR2_402650, CPAR2_402660, CPAR2_402690, CPAR2_402700, CPAR2_402710, CPAR2_402750, CPAR2_402800, CPAR2_402810,
CPAR2_402840, CPAR2_402850, CPAR2_402870, CPAR2_402970, CPAR2_402980, CPAR2_403000, CPAR2_403080, CPAR2_403100, CPAR2_403140, CPAR2_403150, CPAR2_403200, CPAR2_403220, CPAR2_403400, CPAR2_403410, CPAR2_403420, CPAR2_403430, CPAR2_403440, CPAR2_403540, CPAR2_403550, CPAR2_403560, CPAR2_403600, CPAR2_403640, CPAR2_403650, CPAR2_403660, CPAR2_403780,
CPAR2_403800, CPAR2_403810, CPAR2_403820, CPAR2_403840, CPAR2_403870, CPAR2_403920, CPAR2_403960, CPAR2_403980, CPAR2_404000, CPAR2_404020, CPAR2_404040, CPAR2_404100, CPAR2_404130, CPAR2_404140, CPAR2_404170, CPAR2_404190, CPAR2_404200, CPAR2_404210, CPAR2_404240, CPAR2_404260, CPAR2_404290, CPAR2_404300, CPAR2_404370, CPAR2_404400, CPAR2_404490,
CPAR2_404500, CPAR2_404550, CPAR2_404560, CPAR2_404660, CPAR2_404710, CPAR2_404720, CPAR2_404730, ALS6, CPAR2_404820, CPAR2_404850, CPAR2_404860, CPAR2_404870, CPAR2_404910, CPAR2_404920, CPAR2_404960, CPAR2_404980, CPAR2_404990, CPAR2_405090, CPAR2_405190, CPAR2_405240, CPAR2_405250, CPAR2_405270, CPAR2_405280, CPAR2_405370, CPAR2_405380,
CPAR2_405390, CPAR2_405400, CPAR2_405450, CPAR2_405460, CPAR2_405470, CPAR2_405500, CPAR2_405520, CPAR2_405540, CPAR2_405600, CPAR2_405620, CPAR2_405680, CPAR2_405690, CPAR2_405700, CPAR2_405710, CPAR2_405750, CPAR2_405770, CPAR2_405780, CPAR2_405790, CPAR2_405800, CPAR2_405810, CPAR2_405850, CPAR2_405870, CPAR2_405890, CPAR2_405940, CPAR2_405950,
CPAR2_405990, CPAR2_406150, CPAR2_406160, CPAR2_406180, CPAR2_406200, CPAR2_406230, CPAR2_406250, CPAR2_406290, CPAR2_406300, CPAR2_406360, CPAR2_406390, CPAR2_406400, CPAR2_406410, OSC1, CPAR2_406460, CPAR2_406590, CPAR2_406660, CPAR2_406670, CPAR2_406680, CPAR2_406690, CPAR2_406740, CPAR2_406900, CPAR2_406980, CPAR2_407100, CPAR2_407120,
CPAR2_407130, CPAR2_407140, CPAR2_407170, CPAR2_407200, CPAR2_407230, CPAR2_407240, CPAR2_407270, CPAR2_407280, CPAR2_407290, CPAR2_407310, CPAR2_407320, CPAR2_407360, CPAR2_407390, CPAR2_407420, CPAR2_407430, CPAR2_407440, CPAR2_407450, CPAR2_407460, CPAR2_407470, CPAR2_407490, CPAR2_407520, CPAR2_407560, CPAR2_407600, CPAR2_407610, CPAR2_407630,
CPAR2_407640, CPAR2_407650, CPAR2_407680, CPAR2_407690, CPAR2_407720, CPAR2_407830, CPAR2_407860, CPAR2_407920, CPAR2_407930, CPAR2_407970, CPAR2_407990, CPAR2_500010, CPAR2_500080, CPAR2_500120, CPAR2_500210, CPAR2_500220, CPAR2_500240, CPAR2_500250, CPAR2_500280, CPAR2_500310, CPAR2_500340, CPAR2_500360, CPAR2_500370, CPAR2_500390, CPAR2_500420,
CPAR2_500430, CPAR2_500490, CPAR2_500500, CPAR2_500550, CPAR2_500610, CPAR2_500670, CPAR2_500680, CPAR2_500730, CPAR2_500740, CPAR2_500750, CPAR2_500770, CPAR2_500790, CPAR2_500800, CPAR2_500840, CPAR2_500860, CPAR2_500880, CPAR2_501120, CPAR2_501210, CPAR2_501220, CPAR2_501230, CPAR2_501250, CPAR2_501260, CPAR2_501270, CPAR2_501280, CPAR2_501290,
CPAR2_501350, CPAR2_501490, CPAR2_501500, CPAR2_501520, CPAR2_501530, CPAR2_501570, CPAR2_501580, CPAR2_501590, CPAR2_501710, CPAR2_501720, CPAR2_501730, CPAR2_501740, CPAR2_501770, CPAR2_501870, CPAR2_501900, CPAR2_501920, CPAR2_502020, CPAR2_502100, CPAR2_502110, CHT2, CPAR2_502150, CPAR2_502170, CPAR2_502220, CPAR2_502340, CPAR2_502400,
CPAR2_502420, CPAR2_502460, CPAR2_502470, CPAR2_502500, CPAR2_502510, CPAR2_502550, CPAR2_502590, CPAR2_502610, CPAR2_502640, CPAR2_502650, CPAR2_502670, CPAR2_502730, CPAR2_502770, CPAR2_502780, CPAR2_502790, CPAR2_502800, CPAR2_502810, CPAR2_502820, CPAR2_502870, CPAR2_502920, CPAR2_502930, CPAR2_503040, CPAR2_503210, CPAR2_503220, CPAR2_503280,
CPAR2_503310, CPAR2_503340, CPAR2_503390, CPAR2_503460, CPAR2_503590, CPAR2_503610, CPAR2_503670, CPAR2_503680, CPAR2_503750, CPAR2_503780, CPAR2_503800, CPAR2_503830, CPAR2_503880, CPAR2_503890, CPAR2_503950, CPAR2_503980, CPAR2_504010, CPAR2_504050, CPAR2_504080, CPAR2_504090, CPAR2_504190, CPAR2_600030, CPAR2_600040, CPAR2_600070, CPAR2_600090,
CPAR2_600110, CPAR2_600140, CPAR2_600150, CPAR2_600160, CPAR2_600190, CPAR2_600220, CPAR2_600230, CPAR2_600260, CPAR2_600280, CPAR2_600390, CPAR2_600460, CPAR2_600490, CPAR2_600530, CPAR2_600560, CPAR2_600570, CPAR2_600600, CPAR2_600610, CPAR2_600620, CPAR2_600630, CPAR2_600660, CPAR2_600670, CPAR2_600680, CPAR2_600750, CPAR2_600810, CPAR2_600870,
CPAR2_600930, CPAR2_600940, CPAR2_600950, CPAR2_600960, CPAR2_600970, CPAR2_600980, ARR3, CPAR2_601080, CPAR2_601090, CPAR2_601100, CPAR2_601150, CPAR2_601180, CPAR2_601340, CPAR2_601350, CPAR2_601360, CPAR2_601370, CPAR2_601380, CPAR2_601390, CPAR2_601400, CPAR2_601440, CPAR2_601450, CPAR2_601470, CPAR2_601560, CPAR2_601580, CPAR2_601650,
CPAR2_601730, CPAR2_601760, CPAR2_601770, CPAR2_601780, CPAR2_601810, CPAR2_601820, CPAR2_601890, CPAR2_601900, CPAR2_601980, CPAR2_602100, CPAR2_602140, CPAR2_602150, CPAR2_602200, CPAR2_602210, CPAR2_602240, CPAR2_602270, CPAR2_602350, CPAR2_602370, CPAR2_602420, CPAR2_602430, CPAR2_602440, CPAR2_602450, CPAR2_602500, CPAR2_602530, CPAR2_602570,
CPAR2_602590, CPAR2_602600, CPAR2_602610, CPAR2_602690, CPAR2_602760, CPAR2_602790, CPAR2_602830, CPAR2_602840, CPAR2_602860, CPAR2_602910, CPAR2_602930, CPAR2_603030, CPAR2_603040, CPAR2_603050, CPAR2_603060, CPAR2_603080, SUN41, CPAR2_603110, CPAR2_603170, CPAR2_603180, CPAR2_603220, CPAR2_603230, CPAR2_603240, CPAR2_603250, CPAR2_603300,
CPAR2_603320, PGA59, CPAR2_603350, CPAR2_603360, CPAR2_603420, CPAR2_603440, CPAR2_603470, CPAR2_603480, CPAR2_603490, CPAR2_603650, FAD2, CPAR2_603780, CPAR2_700010, CPAR2_700070, CPAR2_700090, CPAR2_700180, CPAR2_700240, CPAR2_700280, CPAR2_700290, CPAR2_700300, CPAR2_700330, CPAR2_700350, CPAR2_700390, CPAR2_700450, CPAR2_700460,
CPAR2_700470, CPAR2_700490, CPAR2_700500, CPAR2_700520, CPAR2_700530, CPAR2_700610, CPAR2_700630, CPAR2_700640, CPAR2_700650, CPAR2_700680, CPAR2_700690, CPAR2_700720, CPAR2_700750, CPAR2_700760, CPAR2_700790, CPAR2_700810, CPAR2_700820, CPAR2_700830, CPAR2_700860, CPAR2_700880, CPAR2_700900, CPAR2_700910, CPAR2_700920, CPAR2_700950, CPAR2_700980,
CPAR2_701020, CPAR2_701100, CPAR2_701110, CPAR2_701160, CPAR2_701170, CPAR2_701180, CPAR2_701220, CPAR2_701230, CPAR2_701280, CPAR2_701290, CPAR2_701310, CPAR2_701360, CPAR2_701390, CPAR2_701420, CPAR2_701440, CPAR2_701470, CPAR2_701490, CPAR2_701500, CPAR2_701510, CPAR2_701590, CPAR2_701650, CPAR2_701670, CPAR2_701750, CPAR2_701770, CPAR2_701790,
CPAR2_701860, CPAR2_701890, CPAR2_701910, CPAR2_701920, CPAR2_701950, CPAR2_701970, CPAR2_701980, CPAR2_701990, CPAR2_702020, CPAR2_702090, CPAR2_702140, CPAR2_702150, CPAR2_702180, CPAR2_702240, CPAR2_702310, CPAR2_702330, CPAR2_702380, CPAR2_702480, CPAR2_702510, CPAR2_702550, CPAR2_702570, CPAR2_702590, CPAR2_702600, CPAR2_702650, CPAR2_702690,
CPAR2_702760, CPAR2_702770, CPAR2_702780, CPAR2_702810, CPAR2_702830, CPAR2_702860, CPAR2_702870, CPAR2_702880, CPAR2_702900, CPAR2_702910, CPAR2_702920, CPAR2_702930, CPAR2_702980, CPAR2_703010, CPAR2_703050, CPAR2_703110, CPAR2_703160, CPAR2_703240, CPAR2_703260, CPAR2_703290, CPAR2_703310, CPAR2_703330, CPAR2_703340, CPAR2_703360, CPAR2_703380,
CPAR2_703400, CPAR2_703450, CPAR2_703460, CPAR2_703460.1, CPAR2_703500, CPAR2_703560, CPAR2_703570, CPAR2_703580, CPAR2_703590, CPAR2_703610, CPAR2_703670, CPAR2_703690, CPAR2_703700, CPAR2_703730, CPAR2_703750, CPAR2_703760, CPAR2_703800, CPAR2_703820, CPAR2_703920, CPAR2_703950, CPAR2_703960, CPAR2_704010, CPAR2_704080, CPAR2_704100, CPAR2_704160,
CPAR2_704190, CPAR2_704200, CPAR2_704210, CPAR2_704250, CPAR2_704270, CPAR2_704280, CPAR2_704290, CPAR2_704310, CPAR2_704370, CPAR2_800020, CPAR2_800040, CPAR2_800060, REP1, CPAR2_800140, CPAR2_800170, CPAR2_800180, CPAR2_800200, GZF3, CPAR2_800240, CPAR2_800250, CPAR2_800290, CPAR2_800330, CPAR2_800440, CPAR2_800540, CPAR2_800550,
CPAR2_800560, CPAR2_800570, CPAR2_800660, CPAR2_800710, CPAR2_800720, CPAR2_800760, CPAR2_800810, CPAR2_800830, CPAR2_800860, DAL81, CPAR2_800910, CPAR2_800980, CPAR2_801020, CPAR2_801040, CPAR2_801050, CPAR2_801070, CPAR2_801100, CPAR2_801180, CPAR2_801200, CPAR2_801250, CPAR2_801280, CPAR2_801310, CPAR2_801380, CPAR2_801460, CPAR2_801470,
CPAR2_801490, CPAR2_801500, CPAR2_801510, CPAR2_801540, CPAR2_801620, CPAR2_801690, CPAR2_801740, CPAR2_801750, CPAR2_801770, CPAR2_801780, CPAR2_801820, CPAR2_801830, CPAR2_801840, CPAR2_801850, FAD3, CPAR2_801880, CPAR2_801950, CPAR2_801960, CPAR2_802030, CPAR2_802050, CPAR2_802060, CPAR2_802070, CPAR2_802080, CPAR2_802090, CPAR2_802100,
CPAR2_802190, CPAR2_802210, CPAR2_802220, CPAR2_802300, CPAR2_802390, CPAR2_802410, CPAR2_802420, CPAR2_802440, CPAR2_802450, CPAR2_802460, CPAR2_802470, CPAR2_802480, CPAR2_802490, CPAR2_802500, CPAR2_802540, CPAR2_802560, CPAR2_802600, CPAR2_802670, CPAR2_802700, CPAR2_802710, CPAR2_802720, CPAR2_802750, CPAR2_802780, CPAR2_802790, CPAR2_802840,
CPAR2_802880, CPAR2_802950, CPAR2_802990, CPAR2_803050, CPAR2_803110, CPAR2_803160, CPAR2_803180, CPAR2_803190, CPAR2_803240, CPAR2_803280, CPAR2_803300, CPAR2_803320, CPAR2_803330, CPAR2_803340, CPAR2_803370, CPAR2_803380, CPAR2_803490, CPAR2_803500, CPAR2_803520, CPAR2_803560, CPAR2_803590, CPAR2_803700, CPAR2_803790, CPAR2_803820, CPAR2_803830,
CPAR2_803850, CPAR2_803860, CPAR2_803870, CPAR2_803990, CPAR2_804000, CPAR2_804010, CPAR2_804020, FKS2, CPAR2_804040, CPAR2_804050, CPAR2_804090, CPAR2_804100, CPAR2_804110, CPAR2_804150, CPAR2_804170, CPAR2_804180, CPAR2_804200, CPAR2_804210, CPAR2_804220, CPAR2_804230, CPAR2_804240, CPAR2_804250, CPAR2_804280, CPAR2_804290, CPAR2_804390,
CPAR2_804430, CPAR2_804440, CPAR2_804540, CPAR2_804630, CPAR2_804650, CPAR2_804660, CPAR2_804690, CPAR2_804700, CPAR2_804720, CPAR2_804780, CPAR2_804800, CPAR2_804810, CPAR2_804910, CPAR2_804920, CPAR2_804940, CPAR2_804950, CPAR2_804960, CPAR2_805000, CPAR2_805020, CPAR2_805040, CPAR2_805050, CPAR2_805160, CPAR2_805240, CPAR2_805260, CPAR2_805340,
CPAR2_805350, CPAR2_805390, CPAR2_805420, CPAR2_805490, CPAR2_805520, CPAR2_805540, CPAR2_805690, CPAR2_805700, CPAR2_805710, CPAR2_805760, CPAR2_805800, CPAR2_805870, CPAR2_805890, CPAR2_805900, CPAR2_805940, CPAR2_805970, CPAR2_806010, CPAR2_806020, CPAR2_806110, CPAR2_806120, CPAR2_806210, CPAR2_806230, CPAR2_806240, CPAR2_806250, CPAR2_806410,
CPAR2_806550, CPAR2_806580, CPAR2_806600, CPAR2_806700, CPAR2_806710, CPAR2_806790, CPAR2_806820, CPAR2_806830, CPAR2_806850, CPAR2_806910, CPAR2_806920, CPAR2_806940, CPAR2_806950, CPAR2_807010, CPAR2_807080, CPAR2_807100, CPAR2_807120, CPAR2_807160, CPAR2_807170, CPAR2_807200, CPAR2_807210, CPAR2_807230, CPAR2_807240, CPAR2_807360, CPAR2_807370,
CPAR2_807420, CPAR2_807430, CPAR2_807440, CPAR2_807460, CPAR2_807490, CPAR2_807520, CPAR2_807580, CPAR2_807600, CPAR2_807660, CPAR2_807700, CPAR2_807720, CPAR2_807790, CPAR2_807860, CPAR2_807870, CPAR2_807880, CPAR2_807910, CPAR2_807930, CPAR2_807950, CPAR2_807970, CPAR2_808040, CPAR2_808050, CPAR2_808080, CPAR2_808100, CPAR2_808110, CPAR2_808140,
CPAR2_808150, CPAR2_808170, CPAR2_808220, CPAR2_808280, CPAR2_808290, CPAR2_808370, CPAR2_808380, CPAR2_808400, CPAR2_808410, CPAR2_808420, CPAR2_808430, CPAR2_808460, CPAR2_808470, CPAR2_808490, CPAR2_808540, CPAR2_808560, CPAR2_808580, CPAR2_808640, CPAR2_808660, CPAR2_808680, CPAR2_808750, CPAR2_808760, CPAR2_808790, CPAR2_808800, CPAR2_808910,
PLB51, CPAR2_809010, CPAR2_809020, CPAR2_809030, CPAR2_809050, CPAR2_809060, CUP9, DAC1, ECM331, EFH1, ERG11, FAV2, FCY23, FRP1, FUN31, GAD1, GAL10, GAL102, GAL7, GAP2, GCV1, GCV2, GRP2, HAM1, HDX1,
HGC1, HGT10, HIP1, HIS4, HOM2, ICL1, LAG1, LIP1, LPG20, MLS1, MLT1, MNX1, MNX2, MRR1, MUP1, NAG4, NCE103, NTC1, OYE32, PDI1, PGA30, PGA62, PLB3, PTR2, RHD3,
ROD1, RPA190, SADH, SAPP2, SCH9, SER33, SFC1, SLS1, SUP35, THR1, TNA1, TPT1, TRP4, YWP1, tG(UCC)1, tL(AAG)1, tV(AAC)1
